putatice virulence related protein PagC
KEGG ortholog K07804
Symbol: pagC

## Pathways
- Two-component system (map02020)

## References
- Nishio M et al. Identification of the outer-membrane protein PagC required for the serum resistance phenotype in Salmonella enterica serovar Choleraesuis. Microbiology (Reading) 151:863-873 (2005) PMID:15758232
